Immunologic Consequences of Hypoxia during Critical Illness
Immunologic Consequences of Hypoxia during Critical Illness. Harmke D. Kiers, et al. Anesthesiology. ;125(1):237-249. PMC5119461, Figure 2

Hypoxia enhances the immune response, and is an inflammatory stimulus by itself. Hypoxia leads to cellular stabilisation of Hypoxia Inducible Factor 1α (HIF-1α), resulting in a synergistic effect with the key inflammatory transcription factor NFΚB. In addition, inflammation enhances transcription and translation of HIF-1α, leading to a synergistic effect in case of hypoxia and inflammation. In myeloid cells, such as neutrophils and monocytes, HIF-1α activity exerts pro-inflammatory effects, aimed at clearance of pathogens. Conversely, in many other cells, such as T-cells, pulmonary and interstitial epithelium, and myocytes, HIF-1α activity has anti-inflammatory effects. Furthermore, hypoxia exerts anti-inflammatory effects through the adenosine pathway, as it increases the availability of adenosine progenitors adenosine triphosphate (ATP) and adenosine diphosphate (ADP), upregulates the converting enzymes CD39 and CD73 to enhance adenosine production, and increases the expression of the anti-inflammatory adenosine 2A and 2B receptors (A2A and A2B). The upregulation of CD73 and adenosine receptors are HIF-1α-dependent.

Text mining of the figure suggests these Homo sapiens genes: NT5E, HIF1A, RELB, TLR4, ENTPD1, WDTC1, NFKB1, NFKB2, IL10, RELA, TRRAP, REL
